MIA40 (SGD:S000001678)
Organism: Saccharomyces cerevisiae S288C
Type: Gene Ontology causal activity model

Annotated activities:
- MIA40 has 2 iron, 2 sulfur cluster binding [PMID 23834247]
- MIA40 acts in protein import into mitochondrial intermembrane space [PMID 15989955]
- MIA40 acts in protein folding (occurs in mitochondrial intermembrane space) [PMID 25451030]
- MIA40 acts in protein folding [PMID 22990235]
- MIA40 acts in protein import into mitochondrial intermembrane space (input TIM9) [PMID 27343349]
- MIA40 acts in protein import into mitochondrial intermembrane space (input ATP23) [PMID 27343349]
- MIA40 acts in protein import into mitochondrial intermembrane space (input SAL1) [PMID 27343349]
- MIA40 has oxidoreductase activity [PMID 22990235]
- MIA40 has protein disulfide isomerase activity [PMID 25451030]
- MIA40 has thiol oxidase activity [PMID 25451030]
Other statements:
- MIA40 (located in mitochondrial inner membrane) [PMID 15620710]
- MIA40 (located in mitochondrial intermembrane space) [PMID 15359280]
- MIA40 (located in mitochondrion) [PMID 14576278]